Source: MetaCyc pathway diagram

Processes:
1. glutathione + methylacrylyl-CoA + H2O => coenzyme A + 2-(glutathion-S-yl)-2-carboxypropane + H+
2. 2-(glutathion-S-yl)-2-carboxypropane + A + H+ => 2-(glutathion-S-yl)-propene + A(H2) + CO2
3. 2-(glutathion-S-yl)-propene + H2O => γ-L-glutamyl-[(S)-allyl]-L-cysteine + gly
4. H2O + γ-L-glutamyl-[(S)-allyl]-L-cysteine => glu + S-allyl-L-cysteine
5. S-allyl-L-cysteine + H2O + O2 => hydrogen peroxide + alliin
   catalysed by: alliin oxidase
6. alliin => 2-aminoprop-2-enoate + allylsulfenate
   catalysed by: methliin lyase / alliin lyase; Alliin lyase
7. 2-aminoprop-2-enoate + H2O => ammonium + pyruvate
8. 2 allylsulfenate => H2O + allicin
9. allicin => thioacrolein + allylsulfenate
10. 2 thioacrolein => 3-vinyl-[4H]-1,2-dithin
11. 2 thioacrolein => 2-vinyl-[4H]-1,3-dithin

The pathway described above is: alliin metabolism

Identifier: PWY-5706
